carboxypeptidase X1
KEGG ortholog K08638
Symbol: CPXM1
EC: 3.4.17.-

Functional classification:
KEGG Orthology (KO) > Brite Hierarchies > Protein families: metabolism > Peptidases and inhibitors
Peptidases and inhibitors > Metallo peptidases > Family M14: carboxypeptidase A family

Genes in model organisms:
Homo sapiens (human): CPXM1
Mus musculus (house mouse): Cpxm1
Rattus norvegicus (rat): Cpxm1
Danio rerio (zebrafish): cpxm1b, cpxm1a

Cross-references:
GO: 0004181

References:
Lei Y et al. Identification of mouse CPX-1, a novel member of the metallocarboxypeptidase gene family with highest similarity to CPX-2. DNA Cell Biol 18:175-85 (1999) PMID:10073577
